One subsystem of iMM1415, a genome-scale metabolic model of Mus musculus: 111 reactions and 6 genes.

reaction | equation | compartment | EC | gene rule | PMID
Carnitine O-palmitoyltransferase | Adrenyl coenzyme A + L-Carnitine → Adrenyl carnitine + Coenzyme A | cytosol | - | Cpt1b or Cpt1b or Cpt1b or Cpt1c or Cpt1a or Cpt1b | -
Transport into the mitochondria (carnitine) | Adrenyl carnitine [cytosol] → Adrenyl carnitine [mitochondria] | several | - | Slc25a20 or Slc25a20 | -
Carnitine transferase | Adrenyl carnitine + Coenzyme A → Adrenyl coenzyme A + L-Carnitine | mitochondria | - | Cpt2 | -
2,6 dimethylheptanoly CoA carnitine transferase | Coenzyme A + 2,6 dimethylheptanoyl carnitine ⇌ L-Carnitine + 2,6 dimethylheptanoyl-CoA | mitochondria | - | - | -
DMNONCRNCPT2 | Coenzyme A + 4,8 dimethylnonanoyl carnitine ⇌ L-Carnitine + 4,8 dimethylnonanoyl-CoA | mitochondria | - | - | -
Carnitine O-aceyltransferase, mitochondrial | Coenzyme A + Propionyl-carnitine ⇌ L-Carnitine + Propanoyl-CoA | mitochondria | - | Crat | -
Carnitine transferase | Arachidyl coenzyme A + L-Carnitine → Arachidyl carnitine + Coenzyme A | cytosol | - | Cpt1b or Cpt1a or Cpt1b or Cpt1b or Cpt1b or Cpt1c | -
Transport into the mitochondria (carnitine) | Arachidyl carnitine [cytosol] → Arachidyl carnitine [mitochondria] | several | - | Slc25a20 | -
Carnitine transferase | Arachidyl carnitine + Coenzyme A → Arachidyl coenzyme A + L-Carnitine | mitochondria | - | Cpt2 | -
Carnitine O-palmitoyltransferase | Clupanodonyl CoA + L-Carnitine → Clupanodonyl carnitine + Coenzyme A | cytosol | - | Cpt1b or Cpt1b or Cpt1b or Cpt1c or Cpt1a or Cpt1b | -
Transport into the mitochondria (carnitine) | Clupanodonyl carnitine [cytosol] → Clupanodonyl carnitine [mitochondria] | several | - | Slc25a20 | -
Carnitine transferase | Clupanodonyl carnitine + Coenzyme A → Clupanodonyl CoA + L-Carnitine | mitochondria | - | Cpt2 | -
Carnitine O-palmitoyltransferase | L-Carnitine + Dihomo-gamma-linolenyl coenzyme A → Coenzyme A + Dihomo-gamma-linolenyl carnitine | cytosol | - | Cpt1b or Cpt1b or Cpt1b or Cpt1c or Cpt1a or Cpt1b | -
Transport into the mitochondria (carnitine) | Dihomo-gamma-linolenyl carnitine [cytosol] → Dihomo-gamma-linolenyl carnitine [mitochondria] | several | - | Slc25a20 | -
Carnitine transferase | Coenzyme A + Dihomo-gamma-linolenyl carnitine → L-Carnitine + Dihomo-gamma-linolenyl coenzyme A | mitochondria | - | Cpt2 | -
Carnitine fatty-acyl transferase | L-Carnitine + 2,6 dimethylheptanoyl-CoA ⇌ Coenzyme A + 2,6 dimethylheptanoyl carnitine | cytosol | - | - | -
2,6 dimethylheptanoyl crn transport | 2,6 dimethylheptanoyl carnitine [cytosol] ⇌ 2,6 dimethylheptanoyl carnitine [mitochondria] | several | - | - | -
DMNONCOACRNCPT1 | L-Carnitine + 4,8 dimethylnonanoyl-CoA ⇌ Coenzyme A + 4,8 dimethylnonanoyl carnitine | cytosol | - | - | -
4,8 dimethylnonanoyl crn transport | 4,8 dimethylnonanoyl carnitine [cytosol] ⇌ 4,8 dimethylnonanoyl carnitine [mitochondria] | several | - | - | -
Carnitine O-palmitoyltransferase | L-Carnitine + Eicosatetranoyl coenzyme A → Coenzyme A + Eicosatetranoyl carnitine | cytosol | - | Cpt1b or Cpt1b or Cpt1b or Cpt1c or Cpt1a or Cpt1b | -
Transport into the mitochondria (carnitine) | Eicosatetranoyl carnitine [cytosol] → Eicosatetranoyl carnitine [mitochondria] | several | - | Slc25a20 | -
Carnitine transferase | Coenzyme A + Eicosatetranoyl carnitine → L-Carnitine + Eicosatetranoyl coenzyme A | mitochondria | - | Cpt2 | -
Carnitine O-palmitoyltransferase | L-Carnitine + Trans-Octadec-2-enoyl-CoA → Coenzyme A + Elaidic carnitine | cytosol | - | Cpt1b or Cpt1b or Cpt1b or Cpt1c or Cpt1a or Cpt1b | -
Transport into the mitochondria (carnitine) | Elaidic carnitine [cytosol] → Elaidic carnitine [mitochondria] | several | - | Slc25a20 | -
Carnitine transferase | Coenzyme A + Elaidic carnitine → L-Carnitine + Trans-Octadec-2-enoyl-CoA | mitochondria | - | Cpt2 | -
Carnitine O-palmitoyltransferase | L-Carnitine + Palmitoyl-CoA (n-C16:0CoA) → Coenzyme A + L-Palmitoylcarnitine | cytosol | 2.3.1.21 | Cpt1c or Cpt1b or Cpt1a or Cpt1b or Cpt1b or Cpt1b | -
C160 transport into the mitochondria | L-Palmitoylcarnitine [cytosol] → L-Palmitoylcarnitine [mitochondria] | several | - | Slc25a20 | -
C160 transport into the mitochondria | Coenzyme A + L-Palmitoylcarnitine → L-Carnitine + Palmitoyl-CoA (n-C16:0CoA) | mitochondria | 2.3.1.21 | Cpt2 | -
Carnitine O-palmitoyltransferase | L-Carnitine + Hexadecenoyl-CoA (n-C16:1CoA) → Coenzyme A + Hexadecenoyl carnitine | cytosol | - | Cpt1b or Cpt1b or Cpt1b or Cpt1c or Cpt1a or Cpt1b | -
C161 transport into the mitochondria | Hexadecenoyl carnitine [cytosol] → Hexadecenoyl carnitine [mitochondria] | several | - | Slc25a20 | -
C161 transport into the mitochondria | Coenzyme A + Hexadecenoyl carnitine → L-Carnitine + Hexadecenoyl-CoA (n-C16:1CoA) | mitochondria | - | Cpt2 | -
Carnitine O-palmitoyltransferase | L-Carnitine + Trans-Hexadec-2-enoyl-CoA → Coenzyme A + Trans-Hexadec-2-enoyl carnitine | cytosol | - | Cpt1c or Cpt1b or Cpt1b or Cpt1b or Cpt1a or Cpt1b | -
C161 transport into the mitochondria | Trans-Hexadec-2-enoyl carnitine [cytosol] → Trans-Hexadec-2-enoyl carnitine [mitochondria] | several | - | Slc25a20 | -
C161 transport into the mitochondria | Coenzyme A + Trans-Hexadec-2-enoyl carnitine → L-Carnitine + Trans-Hexadec-2-enoyl-CoA | mitochondria | - | Cpt2 | -
Carnitine O-stearoyl transferase | L-Carnitine + Stearoyl-CoA (n-C18:0CoA) → Coenzyme A + Stearoylcarnitine | cytosol | - | Cpt1b or Cpt1b or Cpt1c or Cpt1b or Cpt1a or Cpt1b | -
C180 transport into the mitochondria | Stearoylcarnitine [cytosol] → Stearoylcarnitine [mitochondria] | several | - | Slc25a20 | -
Carnitine O-stearoyl transferase | Coenzyme A + Stearoylcarnitine → L-Carnitine + Stearoyl-CoA (n-C18:0CoA) | mitochondria | - | Cpt2 | -
Carnitine octadecenoyl transferase | L-Carnitine + Octadecenoyl-CoA (n-C18:1CoA) → Coenzyme A + Octadecenoyl carnitine | cytosol | - | Cpt1c or Cpt1b or Cpt1a or Cpt1b or Cpt1b or Cpt1b | -
C181 transport into the mitochondria | Octadecenoyl carnitine [cytosol] → Octadecenoyl carnitine [mitochondria] | several | - | Slc25a20 | -
Carnitine octadecenoyl transferase | Coenzyme A + Octadecenoyl carnitine → L-Carnitine + Octadecenoyl-CoA (n-C18:1CoA) | mitochondria | - | Cpt2 | -
Carnitine C20:4 transferase | C20:4-CoA + L-Carnitine → C20:4 carnitine + Coenzyme A | cytosol | - | Cpt1a or Cpt1b or Cpt1b or Cpt1b or Cpt1b or Cpt1c | -
Arachidonic acid transport into the mitochondria | C20:4 carnitine [cytosol] → C20:4 carnitine [mitochondria] | several | - | - | -
Arachidonic acid transport into the mitochondria | C20:4 carnitine + Coenzyme A → C20:4-CoA + L-Carnitine | mitochondria | - | Cpt2 | -
Carnitine C22:6 transferase | Cervonyl coenzyme A + L-Carnitine → Cervonyl carnitine + Coenzyme A | cytosol | - | Cpt1c or Cpt1b or Cpt1a or Cpt1b or Cpt1b or Cpt1b | -
C226 transport into the mitochondria | Cervonyl carnitine [cytosol] → Cervonyl carnitine [mitochondria] | several | - | - | -
C226 transport into the mitochondria | Cervonyl carnitine + Coenzyme A → Cervonyl coenzyme A + L-Carnitine | mitochondria | - | Cpt2 | -
Carnitine O acetyltransferase | Acetyl-CoA + L-Carnitine → O Acetylcarnitine C9H17NO4 + Coenzyme A | cytosol | 2.3.1.7 | - | -
Carnitine O acetyltransferase | Acetyl-CoA + L-Carnitine ⇌ O Acetylcarnitine C9H17NO4 + Coenzyme A | cytosol | 2.3.1.7 | - | -
Carnitine O-aceyltransferase, peroxisomal | L-Carnitine + Propanoyl-CoA ⇌ Coenzyme A + Propionyl-carnitine | peroxisome/glyoxysome | - | Crat | -
Transport into the cytosol from peroxisome (carnitine) | Propionyl-carnitine [peroxisome/glyoxysome] → Propionyl-carnitine [cytosol] | several | - | - | -
Transport into the mitochondria from cytosol (carnitine) | Propionyl-carnitine [cytosol] → Propionyl-carnitine [mitochondria] | several | - | - | -
Carnitine O-palmitoyltransferase | L-Carnitine + Docosa-4,7,10,13,16-pentaenoyl coenzyme A → Coenzyme A + Docosa-4,7,10,13,16-pentaenoyl carnitine | cytosol | - | Cpt1b or Cpt1b or Cpt1b or Cpt1c or Cpt1a or Cpt1b | -
Transport into the mitochondria (carnitine) | Docosa-4,7,10,13,16-pentaenoyl carnitine [cytosol] → Docosa-4,7,10,13,16-pentaenoyl carnitine [mitochondria] | several | - | Slc25a20 | -
Carnitine transferase | Coenzyme A + Docosa-4,7,10,13,16-pentaenoyl carnitine → L-Carnitine + Docosa-4,7,10,13,16-pentaenoyl coenzyme A | mitochondria | - | Cpt2 | -
Carnitine O-palmitoyltransferase | L-Carnitine + Hexacosanoyl CoA n C260CoA C47H82N7O17P3S → Coenzyme A + Hexacosanoyl carnitine | cytosol | - | Cpt1b or Cpt1b or Cpt1b or Cpt1c or Cpt1a or Cpt1b | -
Transport into the mitochondria (carnitine) | Hexacosanoyl carnitine [cytosol] → Hexacosanoyl carnitine [mitochondria] | several | - | Slc25a20 | -
Carnitine transferase | Coenzyme A + Hexacosanoyl carnitine → L-Carnitine + Hexacosanoyl CoA n C260CoA C47H82N7O17P3S | mitochondria | - | Cpt2 | -
Carnitine fatty-acyl transferase | L-Carnitine + Heptadecanoyl coa → Coenzyme A + Heptadecanoyl carnitine | cytosol | - | Cpt1b or Cpt1b or Cpt1a or Cpt1c or Cpt1b | -
Heptadecanoate transport into the mitochondria | Heptadecanoyl carnitine [cytosol] → Heptadecanoyl carnitine [mitochondria] | several | - | Slc25a20 | -
Heptadecanoate transport into the mitochondria | Coenzyme A + Heptadecanoyl carnitine → L-Carnitine + Heptadecanoyl coa | mitochondria | - | Cpt2 | -
Carnitine O-palmitoyltransferase | L-Carnitine + Lignocericyl coenzyme A → Coenzyme A + Lignoceryl carnitine | cytosol | - | Cpt1b or Cpt1b or Cpt1b or Cpt1c or Cpt1a or Cpt1b | -
Transport into the mitochondria (carnitine) | Lignoceryl carnitine [cytosol] → Lignoceryl carnitine [mitochondria] | several | - | Slc25a20 | -
Transport into the mitochondria (carnitine) | Coenzyme A + Lignoceryl carnitine → L-Carnitine + Lignocericyl coenzyme A | mitochondria | - | Cpt2 | -
Carnitine O-palmitoyltransferase | L-Carnitine + Linoelaidyl coenzyme A → Coenzyme A + Linoelaidyl carnitine | cytosol | - | Cpt1b or Cpt1b or Cpt1b or Cpt1c or Cpt1a or Cpt1b | -
Transport into the mitochondria (carnitine) | Linoelaidyl carnitine [cytosol] → Linoelaidyl carnitine [mitochondria] | several | - | Slc25a20 | -
Carnitine transferase | Coenzyme A + Linoelaidyl carnitine → L-Carnitine + Linoelaidyl coenzyme A | mitochondria | - | Cpt2 | -
Carnitine O-palmitoyltransferase | L-Carnitine + Linoleic coenzyme A → Coenzyme A + Linoleyl carnitine | cytosol | - | Cpt1b or Cpt1b or Cpt1b or Cpt1c or Cpt1a or Cpt1b | -
Transport into the mitochondria (carnitine) | Linoleyl carnitine [cytosol] → Linoleyl carnitine [mitochondria] | several | - | Slc25a20 | -
Carnitine transferase | Coenzyme A + Linoleyl carnitine → L-Carnitine + Linoleic coenzyme A | mitochondria | - | Cpt2 | -
Carnitine O-palmitoyltransferase | L-Carnitine + Alpha-Linolenoyl-CoA → Coenzyme A + Alpha-linolenyl carnitine | cytosol | - | Cpt1b or Cpt1b or Cpt1b or Cpt1c or Cpt1a or Cpt1b | -
Transport into the mitochondria (carnitine) | Alpha-linolenyl carnitine [cytosol] → Alpha-linolenyl carnitine [mitochondria] | several | - | Slc25a20 | -
Carnitine transferase | Coenzyme A + Alpha-linolenyl carnitine → L-Carnitine + Alpha-Linolenoyl-CoA | mitochondria | - | Cpt2 | -
Carnitine O-palmitoyltransferase | L-Carnitine + Gamma-linolenoyl-CoA → Coenzyme A + Gamma-linolenyl carnitine | cytosol | - | Cpt1b or Cpt1b or Cpt1b or Cpt1c or Cpt1a or Cpt1b | -
Transport into the mitochondria (carnitine) | Gamma-linolenyl carnitine [cytosol] → Gamma-linolenyl carnitine [mitochondria] | several | - | Slc25a20 | -
Carnitine transferase | Coenzyme A + Gamma-linolenyl carnitine → L-Carnitine + Gamma-linolenoyl-CoA | mitochondria | - | Cpt2 | -
Carnitine O-palmitoyltransferase | L-Carnitine + Nervonyl coenzyme A → Coenzyme A + Nervonyl carnitine | cytosol | - | Cpt1b or Cpt1b or Cpt1b or Cpt1c or Cpt1a or Cpt1b | -
Transport into the mitochondria (carnitine) | Nervonyl carnitine [cytosol] → Nervonyl carnitine [mitochondria] | several | - | Slc25a20 | -
Carnitine transferase | Coenzyme A + Nervonyl carnitine → L-Carnitine + Nervonyl coenzyme A | mitochondria | - | Cpt2 | -
Carnitine fatty-acyl transferase | L-Carnitine + Pentadecanoyl Coenzyme A → Coenzyme A + Pendtadenoyl carnitine | cytosol | - | Cpt1b or Cpt1b or Cpt1b or Cpt1a or Cpt1c or Cpt1b | -
Pentadecanoate transport into the mitochondria | Pendtadenoyl carnitine [cytosol] → Pendtadenoyl carnitine [mitochondria] | several | - | Slc25a20 | -
Pentadecanoate transport into the mitochondria | Coenzyme A + Pendtadenoyl carnitine → L-Carnitine + Pentadecanoyl Coenzyme A | mitochondria | - | Cpt2 | -
Carnitine fatty-acyl transferase | Rtotal2coa c + L-Carnitine → Rtotal2crn c + Coenzyme A | cytosol | - | Cpt1b or Cpt1b or Cpt1b or Cpt1a or Cpt1c or Cpt1b | -
R group transport into the mitochondria | Rtotal2crn c [cytosol] → Rtotal2crn c [mitochondria] | several | - | Slc25a20 | -
R group transport into the mitochondria | Rtotal2crn c + Coenzyme A → Rtotal2coa c + L-Carnitine | mitochondria | - | Cpt2 | -
Carnitine fatty-acyl transferase | Rtotal3coa c + L-Carnitine → Rtotal3crn c + Coenzyme A | cytosol | - | Cpt1b or Cpt1b or Cpt1b or Cpt1a or Cpt1c or Cpt1b | -
R group transport into the mitochondria | Rtotal3crn c [cytosol] → Rtotal3crn c [mitochondria] | several | - | Slc25a20 | -
R group transport into the mitochondria | Rtotal3crn c + Coenzyme A → Rtotal3coa c + L-Carnitine | mitochondria | - | Cpt2 | -
Carnitine fatty-acyl transferase | Rtotalcoa c + L-Carnitine → Rtotalcrn c + Coenzyme A | cytosol | - | Cpt1b or Cpt1b or Cpt1b or Cpt1a or Cpt1c or Cpt1b | -
R group transport into the mitochondria | Rtotalcrn c [cytosol] → Rtotalcrn c [mitochondria] | several | - | Slc25a20 | -
R group transport into the mitochondria | Rtotalcrn c + Coenzyme A → Rtotalcoa c + L-Carnitine | mitochondria | - | Cpt2 | -
Carnitine O-palmitoyltransferase | L-Carnitine + Stearidonyl coenzyme A → Coenzyme A + Stearidonyl carnitine | cytosol | - | Cpt1b or Cpt1b or Cpt1b or Cpt1c or Cpt1a or Cpt1b | -
Transport into the mitochondria (carnitine) | Stearidonyl carnitine [cytosol] → Stearidonyl carnitine [mitochondria] | several | - | Slc25a20 | -
Carnitine transferase | Coenzyme A + Stearidonyl carnitine → L-Carnitine + Stearidonyl coenzyme A | mitochondria | - | Cpt2 | -
Carnitine O-palmitoyltransferase | L-Carnitine + Tetracosapentaenoyl coenzyme A, n-3 → Coenzyme A + Tetracosapentaenoyl carnitine | cytosol | - | Cpt1b or Cpt1b or Cpt1b or Cpt1c or Cpt1a or Cpt1b | -
Transport into the mitochondria (carnitine) | Tetracosapentaenoyl carnitine [cytosol] → Tetracosapentaenoyl carnitine [mitochondria] | several | - | Slc25a20 | -
Carnitine transferase | Coenzyme A + Tetracosapentaenoyl carnitine → L-Carnitine + Tetracosapentaenoyl coenzyme A, n-3 | mitochondria | - | Cpt2 | -
Carnitine O-palmitoyltransferase | L-Carnitine + Tetracosapentaenoyl coenzyme A, n-6 → Coenzyme A + Tetracosapentaenoyl carnitine | cytosol | - | Cpt1b or Cpt1b or Cpt1b or Cpt1c or Cpt1a or Cpt1b | -
Transport into the mitochondria (carnitine) | Tetracosapentaenoyl carnitine [cytosol] → Tetracosapentaenoyl carnitine [mitochondria] | several | - | Slc25a20 | -
Carnitine transferase | Coenzyme A + Tetracosapentaenoyl carnitine → L-Carnitine + Tetracosapentaenoyl coenzyme A, n-6 | mitochondria | - | Cpt2 | -
Carnitine O-palmitoyltransferase | L-Carnitine + Tetracosatetraenoyl coenzyme A → Coenzyme A + Tetracosatetraenoyl carnitine | cytosol | - | Cpt1b or Cpt1b or Cpt1b or Cpt1c or Cpt1a or Cpt1b | -
Transport into the mitochondria (carnitine) | Tetracosatetraenoyl carnitine [cytosol] → Tetracosatetraenoyl carnitine [mitochondria] | several | - | Slc25a20 | -
Carnitine transferase | Coenzyme A + Tetracosatetraenoyl carnitine → L-Carnitine + Tetracosatetraenoyl coenzyme A | mitochondria | - | Cpt2 | -
Carnitine O-palmitoyltransferase | L-Carnitine + Timnodonyl coenzyme A → Coenzyme A + Timnodonyl carnitine | cytosol | - | Cpt1b or Cpt1b or Cpt1b or Cpt1c or Cpt1a or Cpt1b | -
Transport into the mitochondria (carnitine) | Timnodonyl carnitine [cytosol] → Timnodonyl carnitine [mitochondria] | several | - | Slc25a20 | -
Carnitine transferase | Coenzyme A + Timnodonyl carnitine → L-Carnitine + Timnodonyl coenzyme A | mitochondria | - | Cpt2 | -
Carnitine O-palmitoyltransferase | L-Carnitine + Tetradecanoyl-CoA (n-C14:0CoA) → Coenzyme A + Tetradecanoyl carnitine | cytosol | - | Cpt1b or Cpt1b or Cpt1a or Cpt1b or Cpt1c or Cpt1b | -
Transport into the mitochondria (carnitine) | Tetradecanoyl carnitine [cytosol] → Tetradecanoyl carnitine [mitochondria] | several | - | Slc25a20 | -
Carnitine transferase | Coenzyme A + Tetradecanoyl carnitine → L-Carnitine + Tetradecanoyl-CoA (n-C14:0CoA) | mitochondria | - | Cpt2 | -
Carnitine O-palmitoyltransferase | L-Carnitine + Vaccenyl coenzyme A → Coenzyme A + Vaccenyl carnitine | cytosol | - | Cpt1b or Cpt1b or Cpt1b or Cpt1c or Cpt1a or Cpt1b | -
Transport into the mitochondria (carnitine) | Vaccenyl carnitine [cytosol] → Vaccenyl carnitine [mitochondria] | several | - | Slc25a20 | -
Carnitine transferase | Coenzyme A + Vaccenyl carnitine → L-Carnitine + Vaccenyl coenzyme A | mitochondria | - | Cpt2 | -

Genes: Cpt1b, Cpt1c, Cpt1a, Cpt2, Slc25a20, Crat

Subsystem: Carnitine shuttle